Goserelin
Type: chemical
Organism: Homo sapiens
Identifier: CHEBI:5523

Targets:
- Goserelin (chemical) up-regulates the activity of GNRHR by chemical activation. PMID 22416801
- Goserelin (chemical) up-regulates the activity of LHCGR by chemical activation. PMID 11900209